L-phenylalanine degradation in Burkholderia vietnamiensis (strain G4 / LMG 22486) (Burkholderia cepacia (strain R1808))

Class: Amino-acid degradation

Sub-pathway: acetoacetate and fumarate from L-phenylalanine
Step 4 of 6: Homogentisate 1,2-dioxygenase, gene hmgA (Bcep1808_0757), UniProt A4JBW6, EC 1.13.11.5
  homogentisate + O2 = 4-maleylacetoacetate + H(+) [RHEA:15449]
  Cofactors: Fe cation
  Evidence for the pathway: by sequence model
